13 reactions in ModelSEED biochemistry, ordered through shared intermediates.

1. L-Glutamine amidohydrolase (rxn00189): H2O + L-Glutamine => NH3 + L-Glutamate. EC 3.5.1.2, 3.5.1.38, 6.3.5.4, 6.3.5.5; dG'0 -4.0 +/- 0.0 kcal/mol (openTECR)
2. ATP:L-glutamate 5-phosphotransferase (rxn00179): ATP + L-Glutamate <=> ADP + L-Glutamyl 5-phosphate. EC 2.7.2.11; dG'0 8.0 +/- 0.6 kcal/mol (eQuilibrator)
3. L-glutamate-5-semialdehyde:NADP+ 5-oxidoreductase (phosphorylating) (rxn02373): NADP + Phosphate + L-Glutamate5-semialdehyde <=> NADPH + H+ + L-Glutamyl 5-phosphate. EC 1.2.1.41; dG'0 3.4 +/- 0.4 kcal/mol (eQuilibrator)
4. R07641 (rxn07456): 2 ATP + NH3 + H2CO3 <=> 2 ADP + Phosphate + 2 H+ + Carbamoylphosphate. EC 6.3.4.16, 6.3.5.5; dG'0 0.4 +/- 0.7 kcal/mol (eQuilibrator)
5. Carbamoyl-phosphate:L-ornithine carbamoyltransferase (rxn01019): Ornithine + Carbamoylphosphate <=> Phosphate + H+ + Citrulline. EC 2.1.3.3; dG'0 -7.1 +/- 0.0 kcal/mol (openTECR)
6. L-Citrulline:L-aspartate ligase (AMP-forming) (rxn01434): ATP + L-Aspartate + Citrulline <=> PPi + AMP + H+ + L-Argininosuccinate. EC 6.3.4.5; dG'0 -1.4 +/- 1.8 kcal/mol (openTECR)
7. 2-(Nomega-L-arginino)succinate arginine-lyase (fumarate-forming) (rxn00802): L-Argininosuccinate <=> L-Arginine + Fumarate. EC 4.3.2.1; dG'0 2.8 +/- 0.0 kcal/mol (openTECR)
8. L-Arginine amidinohydrolase (rxn00394): H2O + L-Arginine => Ornithine + Urea. EC 3.5.3.1
9. L-Ornithine:2-oxo-acid aminotransferase (rxn00467): 2-Oxoglutarate + Ornithine <=> L-Glutamate + L-Glutamate5-semialdehyde. EC 2.6.1.13
10. R03314 (rxn02374): L-Glutamate5-semialdehyde <=> H2O + H+ + 1-Pyrroline-5-carboxylate
11. unnamed reaction (rxn41295): L-Proline + ETR-Quinones <=> H+ + 1-Pyrroline-5-carboxylate + ETR-Quinols
12. L-arginine,NADPH:oxygen oxidoreductase (nitric-oxide-forming) (rxn05859): NADPH + O2 + L-Arginine => NADP + 3 H+ + Citrulline + NO. EC 1.14.13.39
13. L-Arginine,NADPH:oxygen oxidoreductase (nitric-oxide-forming) (rxn14058): 3 NADPH + 4 O2 + 2 L-Arginine + H+ => 4 H2O + 3 NADP + 2 Citrulline + 2 NO. EC 1.14.13.39

The MetaCyc pathway above is superpathway of L-citrulline metabolism.
Classes: L-citrulline Biosynthesis; Other Amino Acid Biosynthesis; Amino Acid Biosynthesis
Contains: L-arginine degradation VII (arginase 3 pathway); L-citrulline biosynthesis; L-glutamine degradation I; nitric oxide biosynthesis II (mammals); urea cycle